ELOVL6, ELOVL fatty acid elongase 6 (Macaca mulatta)

Lipid-related gene in the LIPID MAPS Proteome Database (LMP014054). Gene ID 698870. UniProt G7MTM8.

Map Location: chromosome:5
EC Number: 2.3.1.199
Catalytic Activity: A very-long-chain acyl-CoA + malonyl-CoA = CoA + a very-long-chain 3-oxoacyl-CoA + CO(2).
Similarity: Belongs to the ELO family.
KEGG pathways: Biosynthesis of unsaturated fatty acids; Fatty acid elongation; Fatty acid metabolism; Metabolic pathways
GO function: transferase activity (IEA)
GO process: fatty acid biosynthetic process (IEA)
GO component: integral component of membrane (IEA)
Domains: ELO family